One subsystem of Herrgård2008_MetabolicNetwork_Yeast (BioModels MODEL0072364382), a genome-scale metabolic model of Saccharomyces cerevisiae: 18 reactions.

reaction | equation | compartment | EC | gene rule | PMID
4-amino-5-hydroxymethyl-2-methylpyrimidine synthetase | 5-amino-1-(5-phospho-D-ribosyl)imidazole + 2 H+ <-> 4-Amino-5-hydroxymethyl-2-methylpyrimidine + Glycolaldehyde + Phosphate | cytoplasm | - | - | -
hydroxymethylpyrimidine kinase (ATP) | 4-Amino-5-hydroxymethyl-2-methylpyrimidine + ATP <-> 4-Amino-2-methyl-5-phosphomethylpyrimidine + ADP + H+ | cytoplasm | - | - | -
phosphomethylpyrimidine kinase | 4-Amino-2-methyl-5-phosphomethylpyrimidine + ATP <-> 2-Methyl-4-amino-5-hydroxymethylpyrimidine diphosphate + ADP | cytoplasm | - | - | 10383756
thiamine-phosphate diphosphorylase | 2-Methyl-4-amino-5-hydroxymethylpyrimidine diphosphate + 4-Methyl-5-(2-phosphoethyl)-thiazole + H+ <-> Diphosphate + Thiamin monophosphate | cytoplasm | 2.5.1.3 | - | -
thiamin phosphatase | H2O + Thiamin monophosphate <-> Phosphate + Thiamin | cytoplasm | - | - | -
thiamine diphosphokinase | ATP + Thiamin <-> AMP + H+ + Thiamine diphosphate | cytoplasm | 2.7.6.2 | - | -
thiamine-diphosphate kinase | ATP + Thiamine diphosphate <-> ADP + Thiamin triphosphate | cytoplasm | 2.7.6.2 | - | -
thiamine-phosphate kinase | ATP + Thiamin monophosphate <-> ADP + Thiamine diphosphate | cytoplasm | - | - | -
thiaminase | H2O + Thiamin <-> 4-Amino-5-hydroxymethyl-2-methylpyrimidine + 4-Methyl-5-(2-hydroxyethyl)-thiazole + H+ | cytoplasm | - | - | -
hydroxymethylpyrimidine kinase (ATP) | 4-Amino-5-hydroxymethyl-2-methylpyrimidine + ATP <-> 4-Amino-2-methyl-5-phosphomethylpyrimidine + ADP + H+ | cytoplasm | 2.7.4.7 | - | -
hydroxymethylpyrimidine kinase (ATP) | 4-Amino-5-hydroxymethyl-2-methylpyrimidine + ATP <-> 4-Amino-2-methyl-5-phosphomethylpyrimidine + ADP + H+ | cytoplasm | 2.7.4.7 | - | -
phosphomethylpyrimidine kinase | 4-Amino-2-methyl-5-phosphomethylpyrimidine + ATP <-> 2-Methyl-4-amino-5-hydroxymethylpyrimidine diphosphate + ADP | cytoplasm | 2.7.4.7 | - | 10383756
phosphomethylpyrimidine kinase | 4-Amino-2-methyl-5-phosphomethylpyrimidine + ATP <-> 2-Methyl-4-amino-5-hydroxymethylpyrimidine diphosphate + ADP | cytoplasm | 2.7.4.7 | - | 10383756
hydroxyethylthiazole kinase | 4-Methyl-5-(2-hydroxyethyl)-thiazole + ATP <-> 4-Methyl-5-(2-phosphoethyl)-thiazole + ADP + H+ | cytoplasm | 2.5.1.3 | - | -
thiazole phosphate synthesis (xylulose 5-phosphate), yeast-specific | O-Acetyl-L-homoserine + L-Cysteine + Glycine + H+ + D-Xylulose 5-phosphate <-> 4-Aminobutanoate + 4-Methyl-5-(2-phosphoethyl)-thiazole + Acetate + CO2 + 3 H2O + Ammonium + Pyruvate | cytoplasm | - | - | -
thiazole phosphate synthesis (ribose 5-phosphate), yeast-specifc | O-Acetyl-L-homoserine + L-Cysteine + Glycine + H+ + alpha-D-Ribose 5-phosphate <-> 4-Aminobutanoate + 4-Methyl-5-(2-phosphoethyl)-thiazole + Acetate + CO2 + 3 H2O + Ammonium + Pyruvate | cytoplasm | - | - | -
thiamin diphosphatase, extracellular | 2 H2O + Thiamine diphosphate <-> H+ + 2 Phosphate + Thiamin | extracellular | 3.1.3.2 | - | -
thiamin phosphatase, extracellular | H2O + Thiamin monophosphate <-> Phosphate + Thiamin | extracellular | 3.1.3.2 | - | -

Subsystem: Thiamine Metabolism